# Stickler syndrome
Organism: Homo sapiens
Source: UniProt keyword, keyword

Members (7):
COL11A1, COL11A2, COL2A1, COL9A1, COL9A2, COL9A3, LOXL3